Compound: Sodium hydroxide
KEGG compound C12569

## Properties
Formula: NaOH
Exact mass: 39.9925
Mol weight: 40.00

## Comment
Same as: D01169

## Cross-references
CAS: 1310-73-2
PubChem: 582959
NIKKAJI: J44.032I
